Valine Biosynthesis (PW002474)

Organism: Saccharomyces cerevisiae S288C
Source: YMDB

Reactions of these enzymes among the pathway's metabolites
1. 2 Pyruvic acid + Hydrogen Ion => Carbon dioxide + (S)-2-Acetolactate; enzyme: Pyruvate decarboxylase isozyme 3 (PDC6)

Proteins
Pyruvate decarboxylase isozyme 3 (PDC6, YGR087C, P26263)

Metabolites
(R)-2,3-Dihydroxy-isovalerate; L-Valine; Oxoglutaric acid; Pyruvic acid; (S)-2-Acetolactate; L-Glutamic acid; NADPH; NADP; hydron; water; Carbon dioxide; 3-Methylbutanoic acid; Isovaleric acid3-methylbutanoic acidC5H10O2